Cancer Stem Cell-Derived Exosomes in Cancer Progression
The Role of Cancer Stem Cell-Derived Exosomes in Cancer Progression. Xueting Li, et al. Stem Cells Int. 2022;2022:9133658. PMC9095362, F1

CSC-Exos are involved in cancer cell proliferation. Exosomes secreted from p53-mutated lung cancer cells promote cancer cells proliferation by mediating the RCP/DGKα receptor cycling pathway. The production of cancer stem cell-derived exosomes (CSC-Exos) induced by mutated TP53, and these CSC-Exos can regulate the expression levels of podocalyxin and promote cancer cell growth. Hepatocellular carcinoma (HCC) cell-derived exosomes carrying miR-21 promote the proliferation of HCC cells by inhibiting the expression of PTENp1 and PTEN. Exosomes derived from non-small-cell lung cancer (NSCLC) cells carry miR-25 to reduce the expression of the PTEN, PDCD4, and RECK in NSCLC cells, leading to the growth of cancer cells. Medulloblastoma-derived exosomal miRNAs such as miR-181a-5p, miR-125b-5p, and let-7b-5p promote the proliferation of cancer cells via the Ras/MAPK pathway. Medulloblastoma (MB) cell-derived exosomal miRNAs such as miR-181a-5p, miR-125b-5p, and let-7b-5p promote the proliferation and invasion of cancer cells via the Ras/MAPK pathway. Icotinib-resistant human NSCLC (HCC827) cells produce exosomes carrying oncogenic MET mRNAs that mediate NSCLC progression by upregulating alpha-actinin 4 (ACTN4).

Automatic matches of the figure's words to Homo sapiens gene names (unchecked): ACTN4, DGKA, RECK, PDCD4, PTEN, PTENP1
Automatic matches of the figure's words to Mus musculus gene names (unchecked): Actn4, Dgka, Reck, Pdcd4, Pten, ras
